Pathway figure: Transcriptome Analysis and Its Application in Identifying Genes Associated with Fruiting Body Development in Basidiomycete Hypsizygus marmoreus
Paper: Transcriptome Analysis and Its Application in Identifying Genes Associated with Fruiting Body Development in Basidiomycete Hypsizygus marmoreus . Jinjing Zhang, et al. PLoS One. 2015;10(4):e0123025. PMC4383556, F9
Text mining of the figure suggests these Homo sapiens genes: MITF, CTNNB1, TYRP1, DCT, MTOR, COMP, RICTOR, HIF1A, EIF4B, ACADS, TSC2

Caption: The green boxes indicate that the genes identified in the transcriptome of H. marmoreus are annotated in the metabolic pathways and the genes names were added in the figure.
